Receptor: OR3A2
Organism: Homo sapiens
Protein name: Olfactory receptor 3A2

Ligands in cell-cell communication lists:
APOA1 (Apolipoprotein A-I): listed by NicheNet v1; predicted
F2 (Prothrombin): listed by Qiao 2014
KLK3 (Prostate-specific antigen): listed by NicheNet v1; predicted
PCDH1 (Protocadherin-1): listed by NicheNet v1; predicted
PF4V1 (Platelet factor 4 variant): listed by Qiao 2014
PPBP (Platelet basic protein): listed by Qiao 2014
TTR (Transthyretin): listed by Qiao 2014